Reaction: H2O + 2-Methylstearoyl-CoA <-> Coenzyme A + 2-Methylstearate (SABIO-RK)

Mus musculus: palmitoyl-CoA hydrolase (EC 3.1.2.2), Acot1 (O55137). Source: The peroxisome proliferator-induced cytosolic type I acyl-CoA thioesterase (CTE-I) is a serine-histidine-aspartic acid alpha /beta hydrolase (PMID 11694534).
  - 2-Methylstearoyl-CoA + H2O => Coenzyme A + 2-Methylstearate; tissue liver; specific enz. activity 2.333e-07 mol s^-1 g^-1, concentration(2-Methylstearoyl-CoA) 0.01 M